MNXR122936: RXN-9677.c

Reaction: L-leucine + D-phenylalanyl-[gramicidin-S synthetase] + L-proline + L-valine + 4 ATP + L-ornithine = D-phenylalanyl-L-prolyl-L-valyl-L-ornithyl-L-leucyl-[NRPS-pcp] + 4 diphosphate + 4 H(+) + 4 AMP
Mass and charge balanced.
Compounds:
- L-leucine (MNXM1106761; chebi:57427), C6H13NO2, charge 0, SMILES CC(C)C[C@H]([NH3+])C(=O)[O-]
- D-phenylalanyl-[gramicidin-S synthetase] (MNXM11292; metacycM:D-Phenylalanyl-Acps), C23H35N4O9PS*2, charge 0, SMILES [*]N[C@@H](COP(=O)([O-])OCC(C)(C)[C@@H](O)C(=O)NCCC(=O)NCCSC(=O)[C@H]([NH3+])CC1=CC=CC=C1)C([*])=O
- L-proline (MNXM114; chebi:60039), C5H9NO2, charge 0, SMILES O=C([O-])[C@@H]1CCC[NH2+]1
- L-valine (MNXM199; chebi:57762), C5H11NO2, charge 0, SMILES CC(C)[C@H]([NH3+])C(=O)[O-]
- ATP (MNXM3; chebi:30616), C10H12N5O13P3, charge -4, SMILES NC1=NC=NC2=C1N=CN2[C@@H]1O[C@H](COP(=O)([O-])OP(=O)([O-])OP(=O)([O-])[O-])[C@@H](O)[C@H]1O
- L-ornithine (MNXM741175; chebi:46911), C5H13N2O2, charge 1, SMILES [NH3+]CCC[C@H]([NH3+])C(=O)[O-]
- D-phenylalanyl-L-prolyl-L-valyl-L-ornithyl-L-leucyl-[NRPS-pcp] (MNXM11727; metacycM:Gramicidin-Pentapeptidyl-Acps), C44H73N9O13PS*2, charge 1, SMILES [*]N[C@@H](COP(=O)([O-])OCC(C)(C)[C@@H](O)C(=O)NCCC(=O)NCCSC(=O)[C@H](CC(C)C)NC(=O)[C@H](CCC[NH3+])NC(=O)[C@@H](NC(=O)C1CCCN1C(=O)[C@H]([NH3+])CC1=CC=CC=C1)C(C)C)C([*])=O
- diphosphate (MNXM11; chebi:33019), HO7P2, charge -3, SMILES [H]OP(=O)([O-])OP(=O)([O-])[O-]
- H(+) (MNXM1; mnx:PROTON), H, charge 1, SMILES [H+]
- AMP (MNXM728294; chebi:456215), C10H12N5O7P, charge -2, SMILES NC1=NC=NC2=C1N=CN2[C@@H]1O[C@H](COP(=O)([O-])[O-])[C@@H](O)[C@H]1O

The same reaction in each source database:
- MetaCyc RXN-9677: D-phenylalanyl-[gramicidin-S synthetase] + L-proline + L-valine + L-ornithine + L-leucine + 4 ATP => D-phenylalanyl-L-prolyl-L-valyl-L-ornithyl-L-leucyl-[NRPS-pcp] + 4 AMP + 4 diphosphate + 4 H+
- ModelSEED rxn25765 (RXN-9677.c): 4 ATP + Ornithine + L-Leucine + L-Proline + L-Valine + (3R)-3-amino-4-phenylbutan-2-one-[NRPS-pcp] = 4 PPi + 4 AMP + 8 H+ + 5-amino-2-(2-{[1-(2-amino-3-phenylpropanoyl)pyrrolidin-2-yl]formamido}-3-methylbutanamido)-N-(5-methyl-2-oxohexan-3-yl)pentanamide-[acp]
